Reaction: AH2 (MNXM1105763) + 5-dehydro-D-fructose (MNXM855) = A (MNXM35) + keto-L-sorbose (MNXM59041)
Not balanced or not checked.

The same reaction in each source database:
- Rhea: keto-L-sorbose + A = 5-dehydro-D-fructose + AH2

Names: sorbose dehydrogenase
EC numbers: 1.1.99.12 (sorbose dehydrogenase)
Source identifiers: Rhea 14713
MetaNetX MNXR165682
